TAOK1 (Homo sapiens): relations recorded in PhosphoSitePlus

TAOK1 controls phosphorylation of LATS1 [PMID 15688006, 18328708, 24362629, 25195862, 25751139, 25751140 and 21 more]; RND3 [PMID 23622247, 24719451, 32041905]; SEPTIN7 [PMID 17287340, 18212344, 18669648, 19276368, 19413330, 19664995 and 25 more].
TAOK1 has its phosphorylation controlled by ATM [PMID 10848581, 17396146]; STK24 [PMID 23312004, 25456499, 36595571].